MNXR135083: Acyl-CoA:L-carnitine O-palmitoyltransferase

Reaction: 3 CoA (MNXM727276) + Triglyceride (MNXM732994) = 3 Acyl-CoA (MNXM729261) + glycerol (MNXM89612)
Not balanced or not checked.
Compounds:
- CoA (MNXM727276; chebi:57287), C21H32N7O16P3S, charge -4, SMILES CC(C)(COP(=O)([O-])OP(=O)([O-])OC[C@H]1O[C@@H](N2C=NC3=C2N=CN=C3N)[C@H](O)[C@@H]1OP(=O)([O-])[O-])[C@@H](O)C(=O)NCCC(=O)NCCS
- Triglyceride (MNXM732994; seedM:cpd11677), C6H5O6*3, charge 0, SMILES [*]C(=O)OCC(COC([*])=O)OC([*])=O
- Acyl-CoA (MNXM729261; seedM:cpd11611), C22H31N7O17P3S*, charge -4, SMILES [*]C(=O)SCCNC(=O)CCNC(=O)[C@H](O)C(C)(C)COP(=O)([O-])OP(=O)([O-])OC[C@H]1O[C@@H](N2C=NC3=C(N)N=CN=C32)[C@H](O)[C@@H]1OP(=O)([O-])[O-]
- glycerol (MNXM89612; chebi:17754), C3H8O3, charge 0, SMILES OCC(O)CO
EC numbers: 2.3.1.21 (carnitine O-palmitoyltransferase)

The same reaction in each source database:
- ModelSEED rxn05926 (Acyl-CoA:L-carnitine O-palmitoyltransferase): Glycerol + 3 Acyl-CoA = 3 CoA + Triglyceride
